Cobalamin regulon
Clostridium cellulolyticum H10, RegPrecise 3

Biological process: Cobalamin biosynthesis
Effector: Adenosylcobalamin
Regulator family: RF00174
Regulog: Cobalamin - Clostridiaceae
Regulator type: RNA regulatory element
Size: 25 genes in 2 operons
Method: comparative genomics reconstruction; positions are relative to the first gene's start codon

Regulated operons:
Operon cbiM-cbiN-cbiQ-cbiO-cbiD-cbiL-cbiF-cbiG-hemA-cbiH-cbiJ-hemC-cobA-hemD-hemB-hemL-cbiX-cbiET-cbiA-cbiP-cbiC-cbiB-cobD
  Element: TAATAATTAACGATA... at -380 (score 95.6)
  cbiM (Ccel_1266): Substrate-specific component CbiM of cobalt ECF transporter
  cbiN (Ccel_1267): Additional substrate-specific component CbiN of cobalt ECF transporter
  cbiQ (Ccel_1268): Transmembrane component CbiQ of energizing module of cobalt ECF transporter
  cbiO (Ccel_1269): ATPase component CbiO of energizing module of cobalt ECF transporter
  cbiD (Ccel_1270): Cobalt-precorrin-6 synthase, anaerobic
  cbiL (Ccel_1271): Cobalt-precorrin-2 C20-methyltransferase (EC 2.1.1.130)
  cbiF (Ccel_1272): Cobalt-precorrin-4 C11-methyltransferase (EC 2.1.1.133)
  cbiG (Ccel_1273): Cobalamin biosynthesis protein CbiG
  hemA (Ccel_1274): Glutamyl-tRNA reductase (EC 1.2.1.70)
  cbiH (Ccel_1275): Cobalt-precorrin-3b C17-methyltransferase
  cbiJ (Ccel_1276): Cobalt-precorrin-6x reductase (EC 1.3.1.54)
  hemC (Ccel_1277): Porphobilinogen deaminase (EC 2.5.1.61)
  cobA-hemD (Ccel_1278): Uroporphyrinogen-III methyltransferase (EC 2.1.1.107) / Uroporphyrinogen-III synthase (EC 4.2.1.75)
  hemB (Ccel_1279): Porphobilinogen synthase (EC 4.2.1.24)
  hemL (Ccel_1280): Glutamate-1-semialdehyde aminotransferase (EC 5.4.3.8)
  cbiX (Ccel_1281): Sirohydrochlorin cobaltochelatase (EC 4.99.1.3)
  cbiET (Ccel_1282): Cobalt-precorrin-6y C5-methyltransferase (EC 2.1.1.-) / Cobalt-precorrin-6y C15-methyltransferase [decarboxylating] (EC 2.1.1.-)
  cbiA (Ccel_1283): Cobyrinic acid A,C-diamide synthase
  cbiP (Ccel_1284): Cobyric acid synthase
  cbiC (Ccel_1285): Cobalt-precorrin-8x methylmutase (EC 5.4.1.2)
  cbiB (Ccel_1286): Adenosylcobinamide-phosphate synthase
  cobD (Ccel_1287): L-threonine 3-O-phosphate decarboxylase (EC 4.1.1.81)
Operon btuF-btuC-btuD
  Element: TTTTATATTAATATA... at -322 (score 78.9)
  btuF (Ccel_3204): Vitamin B12 ABC transporter, B12-binding component BtuF
  btuC (Ccel_3203): Vitamin B12 ABC transporter, permease component BtuC
  btuD (Ccel_3202): Vitamin B12 ABC transporter, ATPase component BtuD
